AR (androgen receptor)
Signalling relations curated in SPIKE. Organism: Homo sapiens.

Upstream: ATAD2 activates (+) AR by physical interaction [Zou 2009, PMID 19318566]
Upstream: NKX3-1 inhibits (-) AR by transcription regulation [Song 2009, PMID 19597465]
Upstream: DAPK3 activates (+) AR by physical interaction [Leister 2008, PMID 18084323]
Upstream: KAT5 activates (+) AR by acetylation [Wu 2009, PMID 19150978]
Upstream: KDM4A activates (+) AR by physical interaction [Shin 2007, PMID 17555712]
Upstream: KDM3A activates (+) AR by transcription regulation [Shi 2007, PMID 17909537]
Upstream: HSPB1 inhibits (-) AR by physical interaction [Hassan 2009, PMID 19767773]
Upstream: MDM2 inhibits (-) AR by ubiquitination [Lin 2002, PMID 12145204]
Upstream: HIPK3 activates (+) AR by phosphorylation [Moilanen 1998, PMID 9725910]
Upstream: FOXO1 inhibits (-) AR by dephosphorylation [van der Vos 2008, PMID 18391971]
Upstream: AKT1 regulates (effect not stated) AR by phosphorylation [Wen 2000, PMID 11156376]
Upstream: PAK6 inhibits (-) AR by phosphorylation [Schrantz 2004, PMID 14573606]
Upstream: CASP8 inhibits (-) AR by proteolytic processing [Wellington 1998, PMID 9535906]
Upstream: HDAC1 inhibits (-) AR by deacetylation [Gaughan 2002, PMID 11994312]
Upstream: CASP3 inhibits (-) AR by proteolytic processing [Wellington 1998, PMID 9535906]
Upstream: CASP7 inhibits (-) AR by proteolytic processing [Wellington 1998, PMID 9535906]
Upstream: CASP1 inhibits (-) AR by proteolytic processing [Wellington 1998, PMID 9535906]
Upstream: TDG activates (+) AR by physical interaction [Kovtun 2007, PMID 17129768]
Upstream: KDM7A activates (+) AR. JMJD2C interacts with androgen receptor in vitro and in vivo. Assembly of ligand-bound androgen receptor and JMJD2C on androgen receptor-target genes results in demethylation of trimethyl H3K9 and in stimulation of androgen receptor-dependent transcription. [Wissmann 2007, PMID 17277772]
Upstream: KDM1A activates (+) AR. LSD1 interacts with the androgen receptor and promotes androgen-dependent
transcription of target genes by ligand-induced demethylation
of mono- and dimethylated histone H3 at Lys 9 (H3K9 [Wissmann 2007, PMID 17277772]
Upstream: SRC activates (+) AR by phosphorylation [Guo 2006, PMID 17045208]
Upstream: HNRNPK inhibits (-) AR by transcription regulation [Wang 2008, PMID 18413735]
Downstream: AR activates (+) PI3K by physical interaction, acting on PI3K - p85 [Lei 2006, PMID 16697957]
Downstream: AR inhibits (-) FOXO1 by physical interaction [van der Vos 2008, PMID 18391971]
Downstream: AR inhibits (-) FOXO3 by physical interaction [van der Vos 2008, PMID 18391971]
Downstream: AR inhibits (-) Foxos by physical interaction, acting on FOXO1 [van der Vos 2008, PMID 18391971]
Downstream: AR activates (+) CFLAR by transcription regulation [Gao 2005, PMID 15731171]
Downstream: AR activates (+) CYP3A5 by transcription regulation [Moilanen 2007, PMID 17116727]
Downstream: AR activates (+) ANO7 by transcription regulation [Kiessling 2005, PMID 15761874]
Downstream: AR inhibits (-) CASP2 by transcription regulation [Rokhlin 2005, PMID 16007156]
Downstream: AR activates (+) CDKN1A by transcription regulation [Lu 1999, PMID 10076995]
Downstream: AR activates (+) IGFBP3 by transcription regulation [Peng 2006, PMID 16825320]
Downstream: AR activates (+) F2R by transcription regulation [Salah 2005, PMID 15629896]
Downstream: AR activates (+) FKBP5 by transcription regulation [Velasco 2004, PMID 15131019]
Downstream: AR activates (+) FGF8 by transcription regulation [Gnanapragasam 2002, PMID 12140757]
Downstream: AR activates (+) MME by transcription regulation [Shen 2000, PMID 11162897]
Downstream: AR activates (+) NKX3-1 by transcription regulation [Bieberich 1996, PMID 8943214]
Downstream: AR activates (+) KLK4 by transcription regulation [Xi 2004, PMID 15059887]
Downstream: AR activates (+) MMP2 by transcription regulation [Li 2007, PMID 16888681]
Downstream: AR activates (+) KLK2 by transcription regulation [Young 1992, PMID 1370633]
Downstream: AR activates (+) KLK3 by transcription regulation [Young 1991, PMID 1712248]
Downstream: AR activates (+) ODC1 by transcription regulation [Bai 1998, PMID 9570735]
Downstream: AR activates (+) C1orf116 by transcription regulation [Steketee 2004, PMID 15525603]
Downstream: AR activates (+) ACP3 by transcription regulation [Schulz 1985, PMID 3878148]
Downstream: AR activates (+) CCN5 by transcription regulation [Asirvatham 2006, PMID 16195407]
Downstream: AR activates (+) SCAP by transcription regulation [Heemers 2004, PMID 15133039]
Downstream: AR activates (+) STEAP4 by transcription regulation [Korkmaz 2005, PMID 15897894]
Downstream: AR activates (+) TMPRSS2 by transcription regulation [Lin 1999, PMID 10485450]
Downstream: AR activates (+) DBI by transcription regulation [Massie 2007, PMID 17721441]
Downstream: AR activates (+) MT2A by transcription regulation [Massie 2007, PMID 17721441]
Downstream: AR activates (+) PMAIP1 by transcription regulation [Massie 2007, PMID 17721441]
Downstream: AR activates (+) JUN by transcription regulation [Massie 2007, PMID 17721441]
Downstream: AR activates (+) SMS by transcription regulation [Massie 2007, PMID 17721441]
Downstream: AR activates (+) SCNN1A by transcription regulation [Massie 2007, PMID 17721441]
Downstream: AR activates (+) PFKFB1 by transcription regulation [Massie 2007, PMID 17721441]
Downstream: AR activates (+) CA3 by transcription regulation [Massie 2007, PMID 17721441]
Downstream: AR activates (+) KRT18 by transcription regulation [Massie 2007, PMID 17721441]
Downstream: AR activates (+) DDC by transcription regulation [Massie 2007, PMID 17721441]
Downstream: AR activates (+) PGC by transcription regulation [Massie 2007, PMID 17721441]
Interacts with: NCOA2 (IP) [PMID 10601285, 12588987, 15563469, 16713569]; KAT5 (IP) [PMID 10364196, 16713569]; MYBBP1A (IP) [PMID 16713569]; RACK1 (IP) [PMID 16713569]; PLAGL1 [PMID 10669760]; PRMT1 [PMID 11050077]; MED1 (IP) [PMID 16713569]; HNF4A [PMID 12944908]; FOXA1 (IP) [PMID 12750453, 16713569]; POU2F1 (IP) [PMID 11096094, 16713569]; RAD54L2 [PMID 11923464]; PTEN [PMID 15205473]; FOXP1 [PMID 18640093]; IFI16 (IP) [PMID 16494870]; IDE (IP) [PMID 16713569]; HSP90AA1 (IP) [PMID 16713569]; HSPB1 (IP) [PMID 19767773]; RELA (IP) [PMID 16713569]; RNF4 (IP) [PMID 11719514, 16713569]; PXN [PMID 11518799]; RAN (IP) [PMID 10400640, 16713569]; RB1 (IP) [PMID 9813067, 16713569]; RAC3 (IP) [PMID 11747336, 16713569]; RAD9A (IP) [PMID 16713569]; RAF1 (IP) [PMID 16713569]
Interacts with: SRY (IP) [PMID 11585838, 16713569]; STAT3 (IP) [PMID 10786674, 16713569]; SMAD1 [PMID 17183365]; SMAD4 (IP) [PMID 16713569]; SMAD3 (IP) [PMID 11248024, 11280774, 16713569]; TLE5 (IP) [PMID 11416139, 16713569]; PIAS3 [PMID 11071847]; TCF4 (IP) [PMID 16713569]; SVIL (IP) [PMID 11792840, 16713569]; MDM2 [PMID 12145204]; ETV5 [PMID 8798622]; ETS1 [PMID 17721441]; ESR1 (IP) [PMID 16713569]; EP300 (IP) [PMID 16713569]; TGFB1I1 (IP) [PMID 8643607, 16713569]; TP53 (Y2H) [PMID 19481544]; NR2C1 (IP) [PMID 16713569]; NR2C2 (IP) [PMID 10611280, 16713569]; TMF1 [PMID 10428808]; TSG101 (IP) [PMID 16713569]; IL6ST [PMID 10930412]; JUN (IP) [PMID 11518798, 16713569]; PIAS2 (IP) [PMID 11477070, 16713569]; NRBP1 (IP) [PMID 17727679]; KAT7 (IP) [PMID 10930412, 16713569]
Interacts with: SART3 (IP) [PMID 16713569]; NCOR1 (IP) [PMID 16713569]; RNF14 (IP) [PMID 10085091, 16713569, 19345326]; NCOR2 [PMID 11923464]; RANBP9 (IP) [PMID 12361945, 16713569]; PQBP1 (IP) [PMID 16713569]; STUB1 [PMID 16725394]; CREBBP (IP) [PMID 9482849, 16713569]; MED14 (IP) [PMID 16713569]; COX5B (IP) [PMID 16713569]; KDM3A (IP) [PMID 17363312]; DDC (Y2H) [PMID 12864730]; DAXX (Y2H) [PMID 15572661, 17145710]; JMJD1C (Y2H) [PMID 17353003]; CTNNB1 (IP) [PMID 10809237, 10987273, 12588987, 16713569]; SOX9 [PMID 17234760]; SP1 [PMID 10809237]; AKT1 [PMID 11156376]; TRIM24 (IP) [PMID 16713569]; KAT2B [PMID 10779504]; NSD1 (IP) [PMID 11509567, 16713569]; NONO (IP) [PMID 16713569]; NFKB1 (IP) [PMID 16713569]; PAK6 (IP) [PMID 11278661, 16713569]; BRCA1 (IP) [PMID 11085509, 16713569]
Interacts with: GSN (IP) [PMID 16713569]; NR3C1 (IP) [PMID 9162033, 16713569]; GTF2F2 (IP) [PMID 9238003, 16713569]; GTF2H1 (IP) [PMID 16713569]; GTF2F1 (IP) [PMID 9238003, 16713569]; BAG1 (IP) [PMID 11278763, 16713569]; CCND1 (IP) [PMID 10344732, 16713569]; PIAS1 [PMID 10628744]; SPDEF [PMID 10625666]; PA2G4 (Y2H) [PMID 12165860, 15583694, 17145710]; NR0B2 (IP) [PMID 11735420, 16713569]; NCOA1 (IP) [PMID 10601285, 12163482, 16713569, 17353003]; PRDX1 (IP) [PMID 17909037]; PRPF6 (IP) [PMID 16713569]; AR [PMID 9417052, 15994236]; AR [PMID 9417052, 15994236]; CTDSP2 (IP) [PMID 16724108]; RCHY1 (IP) [PMID 12200228, 16713569]; CDK9 [PMID 11266437]; CDC25B (IP) [PMID 12569365, 16713569]; CDK7 [PMID 10734072]; GAPDH (IP) [PMID 16713569]; CCNE1 (IP) [PMID 10953010, 16713569]; RUNX1 [PMID 10521447]; RUNX2 [PMID 10521447]
Interacts with: CAV1 (IP) [PMID 11278309, 16713569]; CCNH [PMID 10734072]; CASP7 (IP) [PMID 16713569]; CASP8 (IP) [PMID 16713569, 17170703]; CASP3 (IP) [PMID 16713569]; FHL2 (IP) [PMID 10654935, 16713569]; FOXO1 (IP) [PMID 12482965, 16713569, 17202144]; FLNA (IP) [PMID 11043577, 16713569]; CALR (IP) [PMID 8107809, 16713569]; CASP1 (IP) [PMID 16713569]; NSD2 [PMID 19481544]; SF1 [PMID 11518799]; UBE2I [PMID 10383460]; NCOA4 (IP) [PMID 8643607, 15563469, 16713569]; SLC25A4 (IP) [PMID 12039962, 16713569]; NCOA3 (IP) [PMID 10965917, 16713569]; NRIP1 [PMID 16527872]; NCOA6 (IP) [PMID 14645241]; NR0B1 (IP) [PMID 16713569]; UXT (IP) [PMID 11854421, 16713569]; HMGB1 (IP) [PMID 16713569]; CDC37 (IP) [PMID 11085988, 16713569]; NISCH (IP) [PMID 16713569]; HDAC1 (IP) [PMID 10428808, 16713569]; HIF1A (IP) [PMID 17426252]
Interacts with: DAP3 (IP) [PMID 16713569]; PIAS4 (IP) [PMID 11439351, 16713569]